protein-N(pi)-phosphohistidine:salicin 6-phosphotransferase
KEGG reaction R04394

[Equation]
Protein N(pi)-phospho-L-histidine + Salicin <=> Protein histidine + Salicin 6-phosphate

[Compounds]
Protein histidine (C00615, C7H8N4O2R2)
Salicin (C01451, C13H18O7)
Protein N(pi)-phospho-L-histidine (C04261, C7H9N4O5PR2)
Salicin 6-phosphate (C06188, C13H19O10P)

[Substrate-product pairs]
Salicin / Salicin 6-phosphate (RC00017)
Protein histidine / Protein N(pi)-phospho-L-histidine (RC03206)

[Pathways]
Glycolysis / Gluconeogenesis (map00010)

[Enzymes]
(EC 2.7.1.-)

[Orthologs]
beta-glucoside (arbutin/salicin/cellobiose) PTS system EIICB component (ascF, K02753): E. coli ascF
sugar PTS system EIIA component (crr, K02777): E. coli crr
